AzoR3, azoreductase 3 (azoR3, PA3223)

Organism: Pseudomonas aeruginosa PAO1
Location: Cytoplasmic
General function: oxidation-reduction process
Specific function: azobenzene reductase activity, oxidoreductase activity, acting on other nitrogenous compounds as donors, oxidoreductase activity, acting on NAD(P)H, quinone or similar compound as acceptor